EC 3.4.21.53: Endopeptidase La (BRENDA) (part 12 of 15)
Reaction: hydrolysis of proteins in presence of ATP

Subunits (continued):
- multimer (x * 88000, calculated from nucleotide sequence); Escherichia coli [Goldberg 1994]
- multimer (x * 94000, SDS-PAGE); Escherichia coli [Waxman 1982, Goldberg 1985, Goldberg 1994]
- octamer (sedimentation); Escherichia coli [Rotanova 2006]
- oligomer; Mycolicibacterium smegmatis, Escherichia coli, Saccharomyces cerevisiae [Rudyak 2001, Botos 2003, van Dijl 1998, Smith 1999]
- oligomer (4-8 * 87000); Escherichia coli [Oh 1998]
- oligomer (6-7 * 100000, homo-oligomeric complex, SDS-PAGE); Homo sapiens [Botos 2003]
- oligomer (? * 87000); Escherichia coli [Hilliard 1998]
- oligomer (homooligomer); Escherichia coli [Vasilyeva 2002]
- oligomer (x * 68200, the subunit consist of ATPase and proteolytic domains); Archaeoglobus fulgidus [Makhovskaya 2007]
- oligomer (x * 87400, calculated. Mixture of monomeric and larger oligomeric species, with increasing amounts of larger oligomers present at larger concentrations); Bacillus subtilis [Duman 2010]
- tetramer; Mycolicibacterium smegmatis [Rotanova 2006]
- tetramer (4 * 87000,); Escherichia coli [Goldberg 1987, Goldberg 1992]
- tetramer (4 * 87000, homotetramer); Escherichia coli [Roudiak 1998]
- tetramer (sedimentation); Escherichia coli [Rotanova 2006]
- trimer; Mycolicibacterium smegmatis [Rotanova 2006]

Molecular weight:
- E. coli enzyme behaves as apparent tetramer or octamer on gel filtration; Brevibacillus brevis, Escherichia coli, Rattus norvegicus, Saccharomyces cerevisiae, Myxococcus xanthus [Goldberg 1994]
- amino acid composition; Escherichia coli [Chin 1988]
- amino acid sequence compared to other Lon-protein sequences; Escherichia coli, Saccharomyces cerevisiae, Brevibacillus brevis, Homo sapiens, Myxococcus xanthus, Rattus norvegicus [Suzuki 1995, Wang 1993, Goldberg 1994]
- 100000 Da; Homo sapiens [Lu 2003]
- 100000 Da (6-7 * 100000, homo-oligomeric complex, SDS-PAGE); Homo sapiens [Botos 2003]
- 100000 Da (Western blotting); Homo sapiens [Wang 1993]
- 100000 Da (immunoblotting); Mus musculus [Lu 2003]
- 100000 Da (lon4, immunoblot analysis); Arabidopsis thaliana [Ostersetzer 2007]
- 105000 Da (6 * 105000, SDS-PAGE); Rattus norvegicus, Saccharomyces cerevisiae [Kutejova 1993]
- 106000 Da (6 * 106000, human, calculated from amino acid sequence); Escherichia coli, Saccharomyces cerevisiae [Suzuki 1995]
- 106000 Da (calculated from cDNA); Homo sapiens [Wang 1993]
- 117000 Da (each lon subunit has a mass of 117 kDa, heptamer); Saccharomyces cerevisiae [Stahlberg 1999]
- 120000 Da (6 * 120000, Saccharomyces cerevisiae, SDS-PAGE); Rattus norvegicus [Kutejova 1993]
- 120000 Da (purified enzyme shows a single protein band with a corresponding molecular mass of 120 kDa in SDS-PAGE, six subunits); Saccharomyces cerevisiae [Kutejova 1993]
- 122000 Da (mature PIM1 protease); Saccharomyces cerevisiae [Teichmann 1996]
- 15060 Da (analytical ultracentrifugation, monomer); Escherichia coli [Smith 1999]
- 25000 Da (LonP, gel filtration); Escherichia coli [Rasulova 1998]
- 36000 Da (mutants deltaTM1-lon and deltaTM2-lon); Archaeoglobus fulgidus [Makhovskaya 2007]
- 360000 Da (E. coli); Escherichia coli [Goldberg 1992]
- 403000 Da (gel filtration); Thermococcus onnurineus [An 2010]
- 420000 Da (mutant enzyme, gel filtration); Saccharomyces cerevisiae [Wagner 1997]
- 430000 Da (gel filtration); Thermoplasma acidophilum [Besche 2004a, Besche 2004b]
- 450000 Da (E. coli, gel filtration, glycerol density gradient centrifugation); Escherichia coli [Chung 1981]
- 525000 Da (hexamer, gel filtration and sedimentation velocity analytical ultracentrifugation); Escherichia coli [Vieux 2013]
- 549000 Da (gel filtration); Brevibacillus thermoruber [Lee 2004a]
- 550000 Da (rat, gel filtration); Rattus norvegicus [Desautels 1982]
- 65856 Da (6 * 65856, calculated); Thermococcus onnurineus [An 2010]
- 67000 Da (limited tryptic digestion); Escherichia coli [Vineyard 2006b]
- 68200 Da (x * 68200, the subunit consist of ATPase and proteolytic domains); Archaeoglobus fulgidus [Makhovskaya 2007]
- 70000 Da (SDS-PAGE); Thermococcus kodakarensis [Fukui 2002]
- 700000 Da (gel filtration); Saccharomyces cerevisiae [Kutejova 1993]
- 700000 Da (molecular mass of the isolated enzyme determined by gel filtration is about 700 kDa. Properties compared with ATP-dependent proteases from different sources); Zea mays [Mertova 2002]
- 72000 Da (6 * 72000, SDS-PAGE); Thermoplasma acidophilum [Besche 2004b]
- 72000 Da (6 * 72000, calculated); Thermoplasma acidophilum [Besche 2004a]
- 750000-850000 Da (gel filtration); Saccharomyces cerevisiae [van Dijl 1998]
- 800000 Da (E. coli, gel filtration); Escherichia coli [Goldberg 1994]
- 804000 Da (scanning Transmission Electron Microscopy (STEM) Mass Analysis. To determine the number of subunits in the holoenzyme, the mass of pure, active lon is measured by STEM. When lon purified in the presence of ATP is crosslinked with 0.1% glutaraldehyde, adsorbed onto thin carbon film, freeze-dried, and imaged in the STEM, circular particles of uniform brightness are seen. The measured mass values have a Gaussian distribution with a single peak at 804 kDa); Saccharomyces cerevisiae [Stahlberg 1999]
- 804000 Da (scanning transmission electron microscopy mass analysis); Saccharomyces cerevisiae [Stahlberg 1999]
- 818000 Da (analytical ultracentrifugation); Saccharomyces cerevisiae [Stahlberg 1999]
- 818000 Da (measuring the mass of the pure enzyme complex by analytical ultracentrifugation. When purified in the presence of ATP, enzyme has a mass of 818 kDa as determined by sedimentation velocity. Adding ATP is essential for preserving the Lon oligomer during ultracentrifugation); Saccharomyces cerevisiae [Stahlberg 1999]
- 838000 Da (measuring the mass of the pure enzyme complex by analytical ultracentrifugation. When purified in the presence of ATP, enzyme has a mass of 838 kDa as determined by sedimentation to equilibrium. Adding ATP is essential for preserving the Lon oligomer during ultracentrifugation); Saccharomyces cerevisiae [Stahlberg 1999]
- 840000-900000 Da (E. coli, calculated from sedimentation coefficient and Stokes radius); Escherichia coli [Goldberg 1994]
- 87000 Da; Escherichia coli [Teichmann 1996]
- 87000 Da (4 * 87000,); Escherichia coli [Goldberg 1987, Goldberg 1992]
- 87000 Da (4 * 87000, homotetramer); Escherichia coli [Roudiak 1998]
- 87000 Da (? * 87000); Escherichia coli [Hilliard 1998]
- 87000 Da (predicted from cloned gene); Escherichia coli [Oh 1998, Fu 1997]
- 87000 Da (x * 87000, calculated from DNA sequence); Escherichia coli [Chin 1988]
- 87400 Da (1 * 87400, calculated. Mixture of monomeric and larger oligomeric species, with increasing amounts of larger oligomers present at larger concentrations); Bacillus subtilis [Duman 2010]
- 87400 Da (x * 87400, calculated. Mixture of monomeric and larger oligomeric species, with increasing amounts of larger oligomers present at larger concentrations); Bacillus subtilis [Duman 2010]
- 88000 Da (6 * 90000, SDS-PAGE, 6 * 88000, calculated); Brevibacillus thermoruber [Lee 2004a]
- 88000 Da (x * 88000, calculated from nucleotide sequence); Escherichia coli [Goldberg 1994]
- 88800 Da (x * 88800, calculated); Pseudomonas amygdali pv. tabaci [Yang 2011]
- 89000 Da (x * 89000, Lon, SDS-PAGE); Pseudomonas aeruginosa [Takaya 2008]
- 90000 Da (6 * 90000, SDS-PAGE, 6 * 88000, calculated); Brevibacillus thermoruber [Lee 2004a]
- 90000 Da (x * 90000, SDS-PAGE); Brevibacillus thermoruber [Lee 2004b]
- 90700 Da (x * 90700, calculated and SDS-PAGE); Borreliella burgdorferi [Coleman 2009]
- 930000 Da (dodecamer, gel filtration and sedimentation velocity analytical ultracentrifugation); Escherichia coli [Vieux 2013]
- 94000 Da (gel filtration); Escherichia coli [Oh 1998, Fu 1997]
- 94000 Da (x * 94000, SDS-PAGE); Escherichia coli [Waxman 1982, Goldberg 1985, Goldberg 1994]
- 977000 Da (predicted molecular mass of the subunit calculated from the gene); Zea mays [Mertova 2002]

pH optimum:
- 10; Rattus norvegicus [Desautels 1982]
- 7.5 (assay at); Escherichia coli [Spiridonova 2015]
- 7.5 (recombinant enzyme); Methanobrevibacter smithii [Pei 2016]
- 7.6 (assay at); Azorhizobium caulinodans [Nakajima 2012]
- 7.8 (Escherichia coli); Escherichia coli [Goldberg 1992]
- 7.9; Saccharomyces cerevisiae [Kutejova 1993]
- 8 (assay at); Meiothermus taiwanensis, Pseudomonas protegens, Escherichia coli, Homo sapiens [Li 2013, Takeuchi 2014, Redelberger 2013, Fishovitz 2017, Brown 2018]
- 8.1; Escherichia coli [Kudzhaev 2017, Kudzhaev 2015]
- 8.1 (assay at); Escherichia coli [Andrianova 2014]
- 8.5-9 (optimal pH is 8.5-9.0 and optimal temperature 40-45°C, suggesting the heat shock character of the enzyme. Properties compared with ATP-dependent proteases from different sources show similarity to the optimum of the other Lon proteases); Zea mays [Mertova 2002]
- 9; Thermococcus kodakarensis [Fukui 2002]
- 9-9.5; Escherichia coli, Borreliella burgdorferi [Waxman 1985, Coleman 2009]

pH range:
- 6-9.5 (influence of pH to enzyme activity is determined using MES buffer for pH 6.0-7.0, MOPS buffer for pH 6.5-8.0 and glycine buffer for pH 8.5-9.5); Zea mays [Mertova 2002]
- 6.8-10 (about half-maximal activity at pH 6.8 and maximal activity at pH 10, very little activity below 6); Rattus norvegicus [Desautels 1982]

Temperature optimum:
- 30 °C (assay at); Escherichia coli, Pseudomonas protegens [Waxman 1982, Takeuchi 2014]
- 37 assay at; Homo sapiens, Escherichia coli [Ambro 2014, Kudzhaev 2018]
- 37 °C; Escherichia coli [Kudzhaev 2017, Kudzhaev 2015]
- 37 °C (assay at); Escherichia coli, Saccharomyces cerevisiae, Brevibacillus brevis, Homo sapiens, Myxococcus xanthus, Azorhizobium caulinodans [Waxman 1985, Goldberg 1985, Waxman 1986, Maurizi 1987, Menon 1987a, Menon 1987c, Suzuki 1995, Wang 1993, Fischer 1993, Sonezaki 1994, Nakajima 2012, Redelberger 2013, Andrianova 2014, Fishovitz 2017, Brown 2018]
- 37 °C (assay at, in vivo); Oryctolagus cuniculus, Escherichia coli [Smith 2012, Gur 2012]
- 37 °C (recombinant enzyme); Methanobrevibacter smithii [Pei 2016]
- 40-45 °C (optimal pH is 8.5-9.0 and optimal temperature 40-45°C, suggesting the heat shock character of the enzyme. Properties compared with ATP-dependent proteases from different sources); Zea mays [Mertova 2002]
- 50 °C (peptidase activity); Brevibacillus thermoruber [Lee 2004a]
- 55 °C (assay at); Meiothermus taiwanensis [Li 2013]
- 70 °C; Archaeoglobus fulgidus [Makhovskaya 2007]
- 70 °C (ATPase activity); Brevibacillus thermoruber [Lee 2004a]
- 70 °C (peptide cleavage activity); Thermococcus kodakarensis [Fukui 2002]
- 95 °C (ATPase activity); Thermococcus kodakarensis [Fukui 2002]

Thermal stability:
- loses DNA-binding ability, not ATP-dependent protease activity after heat-shock treatment; Escherichia coli [Sonezaki 1995]
- the thermophilic nature of Lon protease is due to the special features of the enzyme activity regulation, the structure of ATPase domain, and the quaternary structure; Archaeoglobus fulgidus [Makhovskaya 2007]
- thermophilic nature of lon protease is due to special features of enzyme activity regulation, structure of ATPase domain, and quaternary structure; Archaeoglobus fulgidus [Makhovskaya 2007]
- 21 °C (rapid loss of activity in the absence of glycerol. ATP, AMP-PNP or ADP stabilizes, E. coli); Escherichia coli [Goldberg 1994]
- 30 °C (pure active Lon is unstable at 30°C); Saccharomyces cerevisiae [Stahlberg 1999]
- 30 °C (the pure active lon is unstable at 30°C, presumably because it cleaves itself, but degradation is prevented by 1 mM ATP or AMP-PNP. These nucleotides stabilize both the individual subunits as well as the oligomeric enzyme, suggesting that stabilization required binding but not hydrolysis of ATP); Saccharomyces cerevisiae [Stahlberg 1999]
- 30-37 °C (can substitute for yeast protease at 30°C, but inable to maintain respiration at 37°C); Escherichia coli [Teichmann 1996]
- 37 °C (rapid denaturation, ATP, AMP-PNP or ADP stabilizes, E. coli); Escherichia coli [Goldberg 1994]
- 42 °C (1 h, 80% loss of activity, 3 mM ATP stabilizes, ADP or AMP less effectively, not Mg2+); Escherichia coli [Larimore 1982]
- 71.5 °C (melting temperature); Brevibacillus thermoruber [Lee 2004a]

Stability:
- 2-mercaptoethanol stabilizes; Rattus norvegicus [Desautels 1982]
- ADP and AMP bind to and stabilize the enzyme even in the absence of Mg2+; Escherichia coli [Larimore 1982]
- ATP stabilizes; Escherichia coli [Larimore 1982, Goldberg 1992]
- ELon ist quite stable against digestion by trypsin, ADP binding does not protect. ELon binds to ADP and undergoes at least one structural change that exposes a tryptic digestion site; Escherichia coli [Fishovitz 2017]
- glycerol stabilizes; Escherichia coli [Goldberg 1992]
- hLon ist rapidly digested by trypsin, ADP binding does not protect; Homo sapiens [Fishovitz 2017]
- identification of four regions sensitive to chymotryptic digestion; Escherichia coli [Melnikov 2008]
- The pure active lon is unstable at 30°C, presumably because it cleaves itself, but degradation is prevented by 1 mM ATP or AMP-PNP. These nucleotides stabilize both the individual subunits as well as the oligomeric enzyme, suggesting that stabilization required binding but not hydrolysis of ATP.; Saccharomyces cerevisiae [Stahlberg 1999]

Storage:
- -20°C, in 20% glycerol, 4 months; Escherichia coli [Sonezaki 1994]
- -70°C, apparent stimulation by ATP falls by 60% after prolonged storage; Escherichia coli [Waxman 1985]
- -70°C, in 20-30 glycerol, many months, with prolonged storage the enzyme exhibits ATP-independent peptidase activity; Escherichia coli [Goldberg 1994]
- -70°C, in 40% glycerol, stable; Escherichia coli [Menon 1987b]
- -80°C; Homo sapiens [Frase 2006]
- 4°C, about 60% loss of activity within 4 days, 3 mM ATP stabilizes; Escherichia coli [Larimore 1982]
- High protease instability is caused by its degradation during storage of mitochondria at -70°C as well as during the isolation.; Zea mays [Mertova 2002]

Crystal structure:
- 119-amino acid N-terminal domain; Escherichia coli [Li 2005]
- AAA+ alpha domain, containing four alpha helices and two parallel strands; Escherichia coli [Botos 2004]
- carboxy-terminal domain crystallized; Escherichia coli [Tsilibaris 2006]
- contains two transmembrane helices within its N-terminal domain; Methanocaldococcus jannaschii [Im 2004]
- crystal structure determination at 2.0 A resolution; Thermococcus onnurineus [Pinti 2016, Gimenez 2015]
- crystal structure determination of LonB proteolytic domain; Archaeoglobus fulgidus [Gimenez 2015]
- deletion mutant lacking the putative membrane-anchoring region, residues 134-170, and introduction of mutations S523A and K566A, to 2.0 A resolution. The structure is a three-tiered hexagonal cylinder with a large sequestered chamber accessible through an axial channel. Conserved loops extending from the ATPase domain combine with an insertion domain containing the membrane anchor to form an apical domain that serves as a gate governing substrate access to an internal unfolding and degradation chamber. Alternating ATPase domains are in tight- and weak-binding nucleotide states with different domain orientations and intersubunit contacts; Thermococcus onnurineus [Cha 2010]
- digestion of lonA by alpha-chymotrypsin yields a stable fragment consisting of residues 491-584 crystallized. Crystal structure of the proteolytic domain of lonA (residues 585-784) elucidates a unique fold, P31 space group; Escherichia coli [Rotanova 2006]
- fragment containing the ATPase and protease domains, to 3.4 A resolution. The C-terminal protease domain and the two ATPase sub-domains, form a three-lobed structure, whilst the fourth, the N-terminal domain of the fragment, protrudes from the side of the ATPase domain. A second fragment containing two-thirds of the N-terminal domain, to 2.6 A resolution, shows a domain-swapped dimer in the asymmetric unit. The structure of the N-terminal fragment consists of two distinct regions, connected by an extended loop of 10 amino acids: a compact beta-sheet rich, globular domain. Lon protease complexes may be stabilized by coiled-coil interactions between neighbouring N-terminal domains; Bacillus subtilis [Duman 2010]
- inactive Lon-S679A P-domain successfully crystallized by the hanging drop vapor diffusion method; Escherichia coli [Botos 2003]
- investigation of the mode of peptide interaction with the proteolytically inactive Lon mutant S679A in the absence and presence of ADP or AMPPNP shows that the binding interaction between protein and peptide varies with the nucleotide bound to the enzyme; Escherichia coli [Patterson-Ward 2009]
- N-terminal residues 1-245 comprising most of the N-terminal domain of the enzyme, as selenomethionine derivative to 2.6 A resolution. The molecule consists of two compact subdomains and a very long C-terminal alpha-helix. The structure of the first subdomain, residues 1-117, which consists mostly of beta-strands, is similar to that of the shorter fragment, whereas the second subdomain is almost entirely helical. The fold and spatial relationship of the two subdomains, with the exception of the C-terminal helix, closely resemble the structure of BPP1347, a 203-amino-acid protein of unknown function from Bordetella parapertussis; Escherichia coli [Li 2010]
- proteolytic domain; Archaeoglobus fulgidus [Rotanova 2006]
- proteolytic domain, residues 415-621, and comparison with mutants D508A, S509A, E506A; Archaeoglobus fulgidus [Botos 2005]
- purified enzyme mutant S855A in complex with non-hydrolyzable ATP analogue AMP-PNP and with ADP, X-ray diffraction structure determination and analysis at resolutions of 15 A and 21 A, respectively, fitting of X-rays structures and cryo-electron microscopy structures, overview; Homo sapiens [Kereiche 2016]
- purified isolated AAA+ module of LonB protease, mixing of 0.001 ml of 12 mg/ml protein solution in 10 mM Tris-HCl, pH 7.5, 100 mM NaCl, and 1 mM DTT, with 0.001 ml of reservoir solution containing 0.2 M potassium chloride, 0.01 M magnesium acetate, 0.05 M tri-sodium citrate dihydrate, pH 4.5, 12% PEG 4000, and 5% w/v n-dodecyl-beta-D-maltoside, 22°C, X-ray diffraction structure determination and analysis at 2.03 A resolution; Thermococcus onnurineus [An 2015]
- purified mutant core-E423Q in complex with Mg2+, X-ray diffraction structure determination and analysis; Meiothermus taiwanensis [Lin 2016]
- purified recombinant full-length wild-type enzyme LonA in complex with bortezomib and Mg2+, and in apoform with Mg2+, hexameric and dodecameric enzyme crystals, AAAP-Mg2+-bortezomib complex by hanging drop vapor diffusion method, for the apoenzyme-Mg2+ crystals, 400 nl of 8 mg/ml protein in 20 mM Tris-HCl, pH 8.0, 100 mM NaCl, and 10 mM MgCl2, is mixed with 400 nl of well solution containing 20% PEG 3000, 0.1 M HEPES, pH 7.5, and 0.2 M NaCl, for the complex crystals, mixing of 0.001 ml of protein-inhibitor solution with 0.001 ml of well solution containing 0.2 M sodium citrate, pH 6.5, and 10% PEG 3350, 22°C, X-ray diffraction structure determination and analysis at 1.85 A and 3.05 A resolution, respectively, molecular replacement; Meiothermus taiwanensis [Su 2016]

References:
[Waxman 1982] Waxman, L.; Goldberg, A.L. Protease La from Escherichia coli hydrolyzes ATP and proteins in a linked fashion (1982), Proc. Natl. Acad. Sci. USA, 79, 4883-4887.
[Larimore 1982] Larimore, F.S.; Waxman, L.; Goldberg, A.L. Studies of the ATP-dependent proteolytic enzyme, protease La, from Escherichia coli (1982), J. Biol. Chem., 257, 4187-4195.
[Desautels 1982] Desautels, M.; Goldberg, A.L. Demonstration of an ATP-dependent, vanadate-sensitive endoprotease in the matrix of rat liver mitochondria (1982), J. Biol. Chem., 257, 11673-11679.
[Waxman 1985] Waxman, L.; Goldberg, A.L. Protease La, the lon gene product, cleaves specific fluorogenic peptides in an ATP-dependent reaction (1985), J. Biol. Chem., 260, 12022-12028.
[Goldberg 1985] Goldberg, A.L.; Waxman, L. The role of ATP hydrolysis in the breakdown of proteins and peptides by protease La from Escherichia coli (1985), J. Biol. Chem., 260, 12029-12034.
[Waxman 1986] Waxman, L.; Goldberg, A.L. Selectivity of intracellular proteolysis: protein substrates activate the ATP-dependent protease (La) (1986), Science, 232, 500-503.
[Sonezaki 1995] Sonezaki, S.; Okita, K.; Oba, T.; Ishii, Y.; Kondo, A.; Kato, Y. Protein substrates and heat shock reduce the DNA-binding ability of Escherichia coli Lon protease (1995), Appl. Microbiol. Biotechnol., 44, 484-488.
[Goldberg 1987] Goldberg, A.L.; Menon, A.S.; Goff, S.; Chin, D.T. The mechanism and regulation of the ATP-dependent protease La from Escherichia coli (1987), Biochem. Soc. Trans., 15, 809-811.
[Maurizi 1987] Maurizi, M.R. Degradation in vitro of bacteriophage lambda N protein by Lon protease from Escherichia coli (1987), J. Biol. Chem., 262, 2696-2703.
[Menon 1987a] Menon, A.S.; Waxman, L.; Goldberg, A.L. The energy utilized in protein breakdown by the ATP-dependent protease (La) from Escherichia coli (1987), J. Biol. Chem., 262, 722-726.
[Menon 1987b] Menon, A.S.; Goldberg, A.L. Binding of nucleotides to the ATP-dependent protease La from Escherichia coli (1987), J. Biol. Chem., 262, 14921-14928.
[Menon 1987c] Menon, A.S.; Goldberg, A.L. Protein substrates activate the ATP-dependent protease La by promoting nucleotide binding and release of bound ADP (1987), J. Biol. Chem., 262, 14929-14934.
[Chin 1988] Chin, D.T.; Goff, S.; Webster, T.; Smith, T.; Goldberg, A.L. Sequence of the lon gene in Escherichia coli. A heat-shock gene which encodes the ATP-dependent protease La (1988), J. Biol. Chem., 263, 11718-11728.
[Kutejova 1993] Kutejova, E.; Durcova, G.; Surovkova, E.; Kuzela, S. Yeast mitochondrial ATP-dependent protease: purification and comparison with the homologous rat enzyme and the bacterial ATP-dependent protease La (1993), FEBS Lett., 329, 47-50.
[Suzuki 1995] Suzuki, C.K.; Kutejova, E.; Suda, K. Analysis and purification of ATP-dependent mitochondrial lon protease of Saccharomyces cerevisiae (1995), Methods Enzymol., 260, 486-494.
[Wang 1993] Wang, N.; Gottesman, S.; Willingham, M.C.; Gottesman, M.M.; Maurizi, M.R. A human mitochondrial ATP-dependent protease that is highly homologous to bacterial Lon protease (1993), Proc. Natl. Acad. Sci. USA, 90, 11247-11251.
[Fischer 1993] Fischer, H.; Glockshuber, R. ATP hydrolysis is not stoichiometrically linked with proteolysis in the ATP-dependent protease La from Escherichia coli (1993), J. Biol. Chem., 268, 22502-22507.
[Sonezaki 1994] Sonezaki, S.; Konda, A.; Oba, T.; Ishii, Y.; Kato, Y.; Nakayama, H. Overproduction and purification of Lon protease from Escherichia coli using a maltose-binding protein fusion system (1994), Appl. Microbiol. Biotechnol., 42, 313-318.
[Goldberg 1994] Goldberg, A.L.; Moerschell, R.P.; Chung, C.H.; Maurizi, M.R. ATP-dependent protease La (lon) from Escherichia coli (1994), Methods Enzymol., 244, 350-375.
[Goldberg 1992] Goldberg, A.L. The mechanism and functions of ATP-dependent proteases in bacterial and animal cells (1992), Eur. J. Biochem., 203, 9-23.
[Chung 1981] Chung, C.H.; Goldberg, A.L. The product of the lon (capR) gene in Escherichia coli is the ATP-dependent protease, protease La (1981), Proc. Natl. Acad. Sci. USA, 78, 4931-4935.
[Oh 1998] Oh, J.Y.; Eun, Y.M.; Yoo, S.J.; Seol, J.H.; Seong, I.S.; Lee, C.S.; Chung, C.H. LonR9 carrying a single Glu614 to Lys mutation inhibits the ATP-dependent protease La (Lon) by forming mixed oligomeric complexes (1998), Biochem. Biophys. Res. Commun., 250, 32-35.
[Roudiak 1998] Roudiak, S.G.; Seth, A.; Knipfer, N.; Shrader, T.E. The lon protease from Mycobacterium smegmatis: molecular cloning, sequence analysis, functional expression, and enzymatic characterization (1998), Biochemistry, 37, 377-386.
[Rudyak 2001] Rudyak, S.G.; Brenowitz, M.; Shrader, T.E. Mg2+-linked oligomerization modulates the catalytic activity of the Lon (La) protease from Mycobacterium smegmatis (2001), Biochemistry, 40, 9317-9323.
[Wagner 1997] Wagner, I.; van Dyck, L.; Savel'ev, A.S.; Neupert, W.; Langer, T. Autocatalytic processing of the ATP-dependent PIM1 protease: crucial function of a pro-region for sorting to mitochondria (1997), EMBO J., 16, 7317-7325.
[Rasulova 1998] Rasulova, F.S.; Dergousova, N.I.; Starkova, N.N.; Melnikov, E.E.; Rumsh, L.D.; Ginodman, L.M.; Rotanova, T.V. The isolated proteolytic domain of Escherichia coli ATP-dependent protease Lon exhibits the peptidase activity (1998), FEBS Lett., 432, 179-181.
[Vasilyeva 2002] Vasilyeva, O.V.; Kolygo, K.B.; Leonova, Y.F.; Potapenko, N.A.; Ovchinnikova, T.V. Domain structure and ATP-induced conformational changes in Escherichia coli protease Lon revealed by limited proteolysis and autolysis (2002), FEBS Lett., 526, 66-70.
[Lu 2003] Lu, B.; Liu, T.; Crosby, J.A.; Thomas-Wohlever, J.; Lee, I.; Suzuki, C.K. The ATP-dependent Lon protease of Mus musculus is a DNA-binding protein that is functionally conserved between yeast and mammals (2003), Gene, 306, 45-55.
[Fukui 2002] Fukui, T.; Eguchi, T.; Atomi, H.; Imanaka, T. A membrane-bound archaeal Lon protease displays ATP-independent proteolytic activity towards unfolded proteins and ATP-dependent activity for folded proteins (2002), J. Bacteriol., 184, 3689-3698.
[Botos 2003] Botos, I.; Melnikov, E.E.; Cherry, S.; Tropea, J.E.; Khalatova, A.G.; Rasulova, F.; Dauter, Z.; Maurizi, M.R.; Rotanova, T.V.; Wlodawer, A.; Gustchina, A. The catalytic domain of E.coli Lon protease has a unique fold and a Ser-Lys dyad in the active site (2003), J. Biol. Chem., 279, 8140-8148.
[Teichmann 1996] Teichmann, U.; van Dyck, L.; Guiard, B.; Fischer, H.; Glockshuber, R.; Neupert, W.; Langer, T. Substitution of PIM1 protease in mitochondria by Escherichia coli Lon protease (1996), J. Biol. Chem., 271, 10137-10142.
[Fu 1997] Fu, G.K.; Smith, M.J.; Markovitz, D.M. Bacterial protease Lon is a site-specific DNA-binding protein (1997), J. Biol. Chem., 272, 534-538.
[Hilliard 1998] Hilliard, J.J.; Simon, L.D.; Van Melderen, L.; Maurizi, M.R. PinA inhibits ATP hydrolysis and energy-dependent protein degradation by Lon protease (1998), J. Biol. Chem., 273, 524-527.
[van Dijl 1998] van Dijl, J.M.; Kutejova, E.; Suda, K.; Perecko, D.; Schatz, G.; Suzuki, C.K. The ATPase and protease domains of yeast mitochondrial Lon: roles in proteolysis and respiration-dependent growth (1998), Proc. Natl. Acad. Sci. USA, 95, 10584-10589.
[Smith 1999] Smith, C.K.; Baker, T.A.; Sauer, R.T. Lon and Clp family proteases and chaperones share homologous substrate-recognition domains (1999), Proc. Natl. Acad. Sci. USA, 96, 6678-6682.
[Stahlberg 1999] Stahlberg, H.; Kutejova, E.; Suda, K.; Wolpensinger, B.; Lustig, A.; Schatz, G.; Engel, A.; Suzuki, C.K. Mitochondrial Lon of Saccharomyces cerevisiae is a ring-shaped protease with seven flexible subunits (1999), Proc. Natl. Acad. Sci. USA, 96, 6787-6790.
[Besche 2004a] Besche, H.; Zwickl, P. The Thermoplasma acidophilum Lon protease has a Ser-Lys dyad active site (2004), Eur. J. Biochem., 271, 4361-4365.
[Lee 2004a] Lee, A.Y.; Tsay, S.S.; Chen, M.Y.; Wu, S.H. Identification of a gene encoding Lon protease from Brevibacillus thermoruber WR-249 and biochemical characterization of its thermostable recombinant enzyme (2004), Eur. J. Biochem., 271, 834-844.
[Besche 2004b] Besche, H.; Tamura, N.; Tamura, T.; Zwickl, P. Mutational analysis of conserved AAA+ residues in the archaeal Lon protease from Thermoplasma acidophilum (2004), FEBS Lett., 574, 161-166.
[Lee 2004b] Lee, A.Y.; Hsu, C.H.; Wu, S.H. Functional domains of Brevibacillus thermoruber lon protease for oligomerization and DNA binding: role of N-terminal and sensor and substrate discrimination domains (2004), J. Biol. Chem., 279, 34903-34912.
[Im 2004] Im, Y.J.; Na, Y.; Kang, G.B.; Rho, S.H.; Kim, M.K.; Lee, J.H.; Chung, C.H.; Eom, S.H. The active site of a lon protease from Methanococcus jannaschii distinctly differs from the canonical catalytic dyad of Lon proteases (2004), J. Biol. Chem., 279, 53451-53457.
[Botos 2005] Botos, I.; Melnikov, E.E.; Cherry, S.; Kozlov, S.; Makhovskaya, O.V.; Tropea, J.E.; Gustchina, A.; Rotanova, T.V.; Wlodawer, A. Atomic-resolution crystal structure of the proteolytic domain of Archaeoglobus fulgidus lon reveals the conformational variability in the active sites of lon proteases (2005), J. Mol. Biol., 351, 144-157.
[Botos 2004] Botos, I.; Melnikov, E.E.; Cherry, S.; Khalatova, A.G.; Rasulova, F.S.; Tropea, J.E.; Maurizi, M.R.; Rotanova, T.V.; Gustchina, A.; Wlodawer, A. Crystal structure of the AAA+ alpha domain of E. coli Lon protease at 1.9A resolution (2004), J. Struct. Biol., 146, 113-122.
[Li 2005] Li, M.; Rasulova, F.; Melnikov, E.E.; Rotanova, T.V.; Gustchina, A.; Maurizi, M.R.; Wlodawer, A. Crystal structure of the N-terminal domain of E. coli Lon protease (2005), Protein Sci., 14, 2895-2900.
[Vineyard 2006b] Vineyard, D.; Patterson-Ward, J.; Lee, I. Single-turnover kinetic experiments confirm the existence of high- and low-affinity ATPase sites in Escherichia coli Lon protease (2006), Biochemistry, 45, 4602-4610.
[Frase 2006] Frase, H.; Hudak, J.; Lee, I. Identification of the proteasome inhibitor MG262 as a potent ATP-dependent inhibitor of the Salmonella enterica serovar Typhimurium Lon protease (2006), Biochemistry, 45, 8264-8274.
[Ostersetzer 2007] Ostersetzer, O.; Kato, Y.; Adam, Z.; Sakamoto, W. Multiple intracellular locations of Lon protease in Arabidopsis: evidence for the localization of AtLon4 to chloroplasts (2007), Plant Cell Physiol., 48, 881-885.
[Rotanova 2006] Rotanova, T.V.; Botos, I.; Melnikov, E.E.; Rasulova, F.; Gustchina, A.; Maurizi, M.R.; Wlodawer, A. Slicing a protease: structural features of the ATP-dependent Lon proteases gleaned from investigations of isolated domains (2006), Protein Sci., 15, 1815-1828.
[Tsilibaris 2006] Tsilibaris, V.; Maenhaut-Michel, G.; Van Melderen, L. Biological roles of the Lon ATP-dependent protease (2006), Res. Microbiol., 157, 701-713.
[Makhovskaya 2007] Makhovskaya, O.V.; Kozlov, S.; Botos, I.; Stepnov, A.A.; Andrianova, A.G.; Gushchina, A.E.; Wlodawer, A.; Melnikov, E.E.; Rotanova, T.V. Forms of LonB protease from Archaeoglobus fulgidus devoid of the transmembrane domain: the contribution of the quaternary structure to the regulation of enzyme proteolytic activity (2007), Russ. J. Bioorg. Chem., 33, 610-613.
[Mertova 2002] Mertova, J.; Almasiova, M.; Perecko, D.; Bilka, F.; Benesova, M.; Bezakova, L.; Psenak, M.; Kutejova, E. ATP-dependent Lon protease from maize mitochondria - comparison with the other Lon proteases (2002), Biologia, 57, 739-745.
[Takaya 2008] Takaya, A.; Tabuchi, F.; Tsuchiya, H.; Isogai, E.; Yamamoto, T. Negative regulation of quorum-sensing systems in Pseudomonas aeruginosa by ATP-dependent Lon protease (2008), J. Bacteriol., 190, 4181-4188.
[Melnikov 2008] Melnikov, E.E.; Andrianova, A.G.; Morozkin, A.D.; Stepnov, A.A.; Makhovskaya, O.V.; Botos, I.; Gustchina, A.; Wlodawer, A.; Rotanova, T.V. Limited proteolysis of E. coli ATP-dependent protease Lon - a unified view of the subunit architecture and characterization of isolated enzyme fragments (2008), Acta Biochim. Pol., 55, 281-296.
[Patterson-Ward 2009] Patterson-Ward, J.; Tedesco, J.; Hudak, J.; Fishovitz, J.; Becker, J.; Frase, H.; McNamara, K.; Lee, I. Utilization of synthetic peptides to evaluate the importance of substrate interaction at the proteolytic site of Escherichia coli Lon protease (2009), Biochim. Biophys. Acta, 1794, 1355-1363.
[Coleman 2009] Coleman, J.L.; Katona, L.I.; Kuhlow, C.; Toledo, A.; Okan, N.A.; Tokarz, R.; Benach, J.L. Evidence that two ATP-dependent (Lon) proteases in Borrelia burgdorferi serve different functions (2009), PLoS Pathog., 5, e1000676.
[Li 2010] Li, M.; Gustchina, A.; Rasulova, F.S.; Melnikov, E.E.; Maurizi, M.R.; Rotanova, T.V.; Dauter, Z.; Wlodawer, A. Structure of the N-terminal fragment of Escherichia coli Lon protease (2010), Acta Crystallogr. Sect. D, 66, 865-873.
[An 2010] An, Y.J.; Lee, C.R.; Supangat, S.; Lee, H.S.; Lee, J.H.; Kang, S.G.; Cha, S.S. Crystallization and preliminary X-ray crystallographic analysis of Lon from Thermococcus onnurineus NA1 (2010), Acta Crystallogr. Sect. F, 66, 54-56.
[Cha 2010] Cha, S.S.; An, Y.J.; Lee, C.R.; Lee, H.S.; Kim, Y.G.; Kim, S.J.; Kwon, K.K.; De Donatis, G.M.; Lee, J.H.; Maurizi, M.R.; Kang, S.G. Crystal structure of Lon protease: molecular architecture of gated entry to a sequestered degradation chamber (2010), EMBO J., 29, 3520-3530.
[Duman 2010] Duman, R.E.; Loewe, J. Crystal structures of Bacillus subtilis Lon protease (2010), J. Mol. Biol., 401, 653-670.
[Yang 2011] Yang, H.; Lee, J.; Cha, J.; Baik, H. Negative regulation of pathogenesis in Pseudomonas syringae pv. tabaci 11528 by ATP-dependent lon protease (2011), Mol. Cells, 32, 317-323.
[Li 2013] Li, J.K.; Liao, J.H.; Li, H.; Kuo, C.I.; Huang, K.F.; Yang, L.W.; Wu, S.H.; Chang, C.I. The N-terminal substrate-recognition domain of a LonC protease exhibits structural and functional similarity to cytosolic chaperones (2013), Acta Crystallogr. Sect. D, 69, 1789-1797.
[Nakajima 2012] Nakajima, A.; Aono, T.; Tsukada, S.; Siarot, L.; Ogawa, T.; Oyaizu, H. Lon protease of Azorhizobium caulinodans ORS571 is required for suppression of reb gene expression (2012), Appl. Environ. Microbiol., 78, 6251-6261.
[Smith 2012] Smith, M.; Schnellmann, R. Mitochondrial calpain 10 is degraded by Lon protease after oxidant injury (2012), Arch. Biochem. Biophys., 517, 144-152.
[Takeuchi 2014] Takeuchi, K.; Tsuchiya, W.; Noda, N.; Suzuki, R.; Yamazaki, T.; Haas, D. Lon protease negatively affects GacA protein stability and expression of the Gac/Rsm signal transduction pathway in Pseudomonas protegens (2014), Environ. Microbiol., 16, 2538-2549.
[Ambro 2014] Ambro, L.; Pevala, V.; Ondrovicova, G.; Bellova, J.; Kunova, N.; Kutejova, E.; Bauer, J. Mutations to a glycine loop in the catalytic site of human Lon changes its protease, peptidase and ATPase activities (2014), FEBS J., 281, 1784-1797.
[Redelberger 2013] Redelberger, D.; Genest, O.; Arabet, D.; Mejean, V.; Ilbert, M.; Iobbi-Nivol, C. Quality control of a molybdoenzyme by the Lon protease (2013), FEBS Lett., 587, 3935-3942.
[Vieux 2013] Vieux, E.F.; Wohlever, M.L.; Chen, J.Z.; Sauer, R.T.; Baker, T.A. Distinct quaternary structures of the AAA+ Lon protease control substrate degradation (2013), Proc. Natl. Acad. Sci. USA, 110, E2002-E2008.
[Gur 2012] Gur, E.; Vishkautzan, M.; Sauer, R. Protein unfolding and degradation by the AAA+ Lon protease (2012), Protein Sci., 21, 268-278.
[Andrianova 2014] Andrianova, A.; Kudzhaev, A.; Serova, O.; Dergousova, N.; Rotanova, T. Role of alpha-helical domains in functioning of ATP-dependent Lon protease of Escherichia coli (2014), Russ. J. Bioorg. Chem., 40, 620-627.
[Kudzhaev 2017] Kudzhaev, A.; Andrianova, A.; Dubovtseva, E.; Serova, O.; Rotanova, T. Role of the inserted alpha-helical domain in E. coli ATP-dependent lon protease function (2017), Acta Naturae, 9, 75-81 .
[Pei 2016] Pei, J.; Yan, J.; Jiang, Y. Characterization of the ATP-dependent Lon-like protease in Methanobrevibacter smithii (2016), Archaea, 2016, 5759765 .
[Pinti 2016] Pinti, M.; Gibellini, L.; Nasi, M.; De Biasi, S.; Bortolotti, C.A.; Iannone, A.; Cossarizza, A. Emerging role of Lon protease as a master regulator of mitochondrial functions (2016), Biochim. Biophys. Acta, 1857, 1300-1306 .
[Gimenez 2015] Gimenez, M.; Cerletti, M.; De Castro, R. Archaeal membrane-associated proteases Insights on Haloferax volcanii and other haloarchaea (2015), Front. Microbiol., 6, 39 .
[Fishovitz 2017] Fishovitz, J.; Sha, Z.; Chilakala, S.; Cheng, I.; Xu, Y.; Lee, I. Utilization of mechanistic enzymology to evaluate the significance of ADP binding to human Lon protease (2017), Front. Mol. Biosci., 4, 47 .
[An 2015] An, Y.J.; Na, J.H.; Kim, M.I.; Cha, S.S. Structural basis for the ATP-independent proteolytic activity of LonB proteases and reclassification of their AAA+ modules (2015), J. Microbiol., 53, 711-717 .
[Brown 2018] Brown, B.L.; Vieux, E.F.; Kalastavadi, T.; Kim, S.; Chen, J.Z.; Baker, T.A. N domain of the Lon AAA+ protease controls assembly and substrate choice (2018), Protein Sci., 28, 1239-1251 .
[Kudzhaev 2015] Kudzhaev, A.; Andrianova, A.; Serova, O.; Arkhipova, V.; Dubovtseva, E.; Rotanova, T. The effect of mutations in the inserted domain of ATP-dependent Lon protease from E. coli on the enzyme function (2015), Russ. J. Bioorg. Chem., 41, 518-524 .
[Spiridonova 2015] Spiridonova, V.; Kudzhaev, A.; Melnichuk, A.; Gainutdinov, A.; Andrianova, A.; Rotanova, T. Interaction of DNA aptamers with the ATP-dependent Lon protease from Escherichia coli (2015), Russ. J. Bioorg. Chem., 41, 626-630 .
[Kudzhaev 2018] Kudzhaev, A.; Dubovtseva, E.; Serova, O.; Andrianova, A.; Rotanova, T. Effect of the deletion of the (173-280) fragment of the inserted alpha-helical domain on the functional properties of ATP-dependent Lon protease from E. coli (2018), Russ. J. Bioorg. Chem., 44, 518-527 .
[Kereiche 2016] Kereiche, S.; Kovacik, L.; Bednar, J.; Pevala, V.; Kunova, N.; Ondrovicova, G.; Bauer, J.; Ambro, L.; Bellova, J.; Kutejova, E.; Raska, I. The N-terminal domain plays a crucial role in the structure of a full-length human mitochondrial Lon protease (2016), Sci. Rep., 6, 33631 .
[Lin 2016] Lin, C.C.; Su, S.C.; Su, M.Y.; Liang, P.H.; Feng, C.C.; Wu, S.H.; Chang, C.I. Structural insights into the allosteric operation of the Lon AAA+ protease (2016), Structure, 24, 667-675 .
[Su 2016] Su, S.C.; Lin, C.C.; Tai, H.C.; Chang, M.Y.; Ho, M.R.; Babu, C.S.; Liao, J.H.; Wu, S.H.; Chang, Y.C.; Lim, C.; Chang, C.I. Structural basis for the magnesium-dependent activation and hexamerization of the Lon AAA+ protease (2016), Structure, 24, 676-686 .